A lipid-related gene of Homo sapiens (LIPID MAPS Proteome Database).

Summary: This gene encodes a member of the GP40 family of G protein-coupled receptors that are clustered together on chromosome 19. The encoded protein is a receptor for medium and long chain free fatty acids and may be involved in the metabolic regulation of insulin secretion. Polymorphisms in this gene may be associated with type 2 diabetes. [provided by RefSeq, Apr 2009]
Enzyme Regulation: The receptor is strongly activated by gamma- linolenic acid, while myristate gives a lower response. It is also activated by phytanic acid and pristanic acid (PubMed:21570468). Is also activated by synthetic agonists, such as TAK-875 (fasiglifam); this compound is a partial agonist and potentiates the activity of the endogenous ligand gamma-linolenic acid (PubMed:24130766). {ECO
Function: G-protein coupled receptor for medium and long chain saturated and unsaturated fatty acids that plays an important role in glucose homeostasis. Fatty acid binding increases glucose- stimulated insulin secretion, and may also enhance the secretion of glucagon-like peptide 1 (GLP-1). May also play a role in bone homeostasis; receptor signaling activates pathways that inhibit osteoclast differentiation (By similarity). Ligand binding leads to a conformation change that triggers signaling via G-proteins that activate phospholipase C, leading to an increase of the intracellular calcium concentration. Seems to act through a G(q) and G(i)-mediated pathway. {ECO
Similarity: Belongs to the G-protein coupled receptor 1 family.
Subcellular Location: Cell membrane {ECO
Tissue Specificity: Detected in brain and pancreas. Detected in pancreatic beta cells. {ECO
KEGG pathways: Insulin secretion
Reactome pathways: Synthesis, secretion, and inactivation of Glucagon-like Peptide-1 (GLP-1); Synthesis, secretion, and inactivation of Glucose-dependent Insulinotropic Polypeptide (GIP)
GO function: G-protein coupled receptor activity (TAS); guanyl-nucleotide exchange factor activity (TAS); lipid binding (IEA)
GO process: energy reserve metabolic process (TAS); glucose homeostasis (IEA); G-protein coupled receptor signaling pathway (TAS); insulin secretion (IEA); positive regulation of GTPase activity (TAS); regulation of insulin secretion (TAS); small molecule metabolic process (TAS)
GO component: integral component of plasma membrane (TAS); plasma membrane (TAS)
Domains: G protein-coupled receptor 40-related receptor; G protein-coupled receptor, rhodopsin-like; GPCR, rhodopsin-like, 7TM; GPR40 receptor fatty acid

Name of this entry: FFAR1, free fatty acid receptor 1 (Homo sapiens).